Tartrazine
Equus caballus, Comparative Toxicogenomics Database, MeSH D013645

Tartrazine binds to protein:
- ALB (PMID 25577062)

Tartrazine results in increased stability of protein:
- ALB (PMID 25577062)

Interactions in context:
- [Tartrazine affects the folding of MB protein] promotes the reaction [MB protein binds to and results in increased polymerization of MB protein] (PMID 28130138)
